rno-miR-652-3p
Rattus norvegicus, miRTarBase

Content: experimentally tested microRNA to target interactions; genes are those of the organism named

Repressed targets with strong evidence (1):
- Jag1 (jagged canonical Notch ligand 1): Luciferase reporter assay, qRT-PCR, Western blot (site CAGACAGUGGGCUGCCGCCAUAG); PMID 25145628
